SynGO synapse annotation of DISC1
Organism: Homo sapiens
Type: Gene Ontology causal activity model
Rationale: Fig.6: "Electron micrograph of DISC1 immunoreactivity in the neuropil in Brodmann Area 9" - "The mostcommon configuration was an unlabeled AT forming anasymmetric synapse with a spine that had immunoreac-tivity deposited on the PSD and throughout the spine." - "Labeled ATs formed synapses with labeled spines and dendrites; insome of these, only the PSD of the postsynaptic structurewas labeled. Immunolabeled ATs formed asymmetric andsymmetric synapses with equal frequency" Note: AT means axon terminal (presynapse).. Experimental description: - "DISC1 Immunoreactivity at the Lightand Ultrastructural Level in the HumanNeocortex"
Gene products: DISC1

Annotated activities:
1. activity of DISC1 [electron microscopy, immunodetection assay: PMID 16736468]
   occurs in: presynapse (part of glutamatergic synapse (part of neocortex)) [PMID 16736468]
2. activity of DISC1 [electron microscopy, immunodetection assay: PMID 16736468]
   occurs in: presynapse (part of GABA-ergic synapse (part of neocortex)) [PMID 16736468]